mmu-miR-145a-5p
Mus musculus, miRTarBase

Content: experimentally tested microRNA to target interactions; genes are those of the organism named

Repressed targets with strong evidence (15):
- Kras (Kras proto-oncogene, GTPase): ChIP-seq, Luciferase reporter assay, Microarray, qRT-PCR, Western blot; PMID 21159816
- Sox9 (SRY (sex determining region Y)-box 9): Luciferase reporter assay, qRT-PCR, Western blot (site UUGUUGUUGAUAACAAACUGGAA ); PMID 21799743
- Foxo1 (forkhead box O1): Luciferase reporter assay, qRT-PCR, Microarray, Western blot (site AACUGGAU); PMID 24732799
- Rreb1 (ras responsive element binding protein 1): ChIP-seq, Luciferase reporter assay, Microarray, qRT-PCR, Western blot; PMID 21159816
- Camk2d (calcium/calmodulin-dependent protein kinase II, delta): Immunohistochemistry, In situ hybridization, Luciferase reporter assay, qRT-PCR, Western blot (site GGUCAAACUAUGUAUACUGGAAA); PMID 19578358
- Nr4a2 (nuclear receptor subfamily 4, group A, member 2): Luciferase reporter assay, qRT-PCR, Western blot (site CAAGCACUUCAAAGGAACUGGAA, CAAGCACUUCAAAGGGGAGAAGA); PMID 27725851
- Irs1 (insulin receptor substrate 1): Western blot; PMID 18064649
- Hoxa9 (homeobox A9): FACS, Western blot (site ACCAGACGCUGGAACUGGA, ACCAGACGCUGGAGUUAGA); PMID 18474618
- Prkce (protein kinase C, epsilon): qRT-PCR, Luciferase reporter assay, Western blot; PMID 20351064
- Acvr1b (activin A receptor, type 1B): Luciferase reporter assay (site aagccauaacuuuuuaacuggag, aagccauaacuuuuuacagaacg); PMID 22796494
- Ccnd2 (cyclin D2): Luciferase reporter assay (site caggcagaagacaggaacuggac, caggcagaagacaggacagaacg); PMID 22796494
- Klf5 (Kruppel-like transcription factor 5): Luciferase reporter assay, qRT-PCR, Western blot; PMID 24001939
- Klf4 (Kruppel-like transcription factor 4 (gut)): Immunohistochemistry, In situ hybridization, Luciferase reporter assay, qRT-PCR, Western blot (site UGGGGUCUGAUACUGGAU); Luciferase reporter assay (site AAUGCCAAGGGGGUGACUGGAAG); PMID 19578358, 23430263
- Sp7 (Sp7 transcription factor 7): Luciferase reporter assay (site AUGGAGGGGAGAAGGACUGGAAU); PMID 23430263
- Cbfb (core binding factor beta): Luciferase reporter assay; PMID 26450370

Tested and not found to be a functional target (1):
- Tmod3 (tropomodulin 3): Reporter assay; PMID 15131085

Weak evidence from HITS-CLIP, PMID 19536157 (1):
Dusp18

Weak evidence from HITS-CLIP, PMID 21258322 (11):
- Cdc14b (CDC14 cell division cycle 14B)
- Chrnb4 (cholinergic receptor, nicotinic, beta polypeptide 4)
- Cog7 (component of oligomeric golgi complex 7)
- Exoc8 (exocyst complex component 8)
- Fbxl17 (F-box and leucine-rich repeat protein 17)
- Maoa (monoamine oxidase A)
- Ms4a6c (membrane-spanning 4-domains, subfamily A, member 6C)
- Slc7a14 (solute carrier family 7 (cationic amino acid transporter, y+ system), member 14)
- Utp23 (UTP23 small subunit processome component)
- Zbtb10 (zinc finger and BTB domain containing 10)
- Zfp937 (zinc finger protein 937)

Weak evidence from HITS-CLIP, PMID 23142080 (2):
- Crem (cAMP responsive element modulator)
- Thrb (thyroid hormone receptor beta)

Weak evidence from HITS-CLIP, PMID 23597149 (1):
Foxj3

Weak evidence from HITS-CLIP, PMID 25083871 (5):
Lamp2 Celsr2 Ank1 Pacs2 Tgfb2
